Kinetic measurements of one enzymatic reaction
Methylococcus capsulatus: 6-phospho-3-hexuloisomerase (EC 5.3.1.27). Source: Purification and properties of 3-hexulose phosphate synthase and phospho-3-hexuloisomerase from Methylococcus capsulatus (PMID 4219834).
  - forward direction; rate law Michaelis-Menten; pH 8.3, 30 °C; Km(D-Arabino-6-hexulose 3-phosphate) 0.0001 M, concentration(unknown compound) 3.333e-06 katal l^-1, concentration(D-Arabino-6-hexulose 3-phosphate) 0 to 0.001 M
  - reverse direction; rate law Michaelis-Menten; pH 7, 30 °C; Km(D-Fructose 6-phosphate) 0.0011 M, Keq 188, concentration(unknown compound) 1.667e-05 katal l^-1, Vmax 0.0002133 mol s^-1 g^-1, concentration(D-Fructose 6-phosphate) 0 to 0.01 M
  - forward direction; rate law Michaelis-Menten; pH 7, 30 °C; concentration(D-Arabino-6-hexulose 3-phosphate) 0 to 0.001 M, concentration(unknown compound) 3.333e-06 katal l^-1, Km(D-Arabino-6-hexulose 3-phosphate) 0.00024 M, Vmax 0.008733 mol s^-1 g^-1

Reaction: D-Arabino-6-hexulose 3-phosphate <-> D-Fructose 6-phosphate (SABIO-RK)